phosphatidylinositol phosphate biosynthesis
Organism: Saccharomyces cerevisiae S288C
Type: Gene Ontology causal activity model
Gene products: FAB1, FIG4, INP51, INP52, INP53, INP54, LSB6, MSS4, PIK1, SAC1, STT4, VPS34, YMR1

Activities:
1. 1-phosphatidylinositol-3-phosphate 5-kinase activity, enabled by FAB1 [GO_REF:0000123]
   1-phosphatidyl-1D-myo-inositol 3-phosphate + ATP(4-) => hydron + 1-phosphatidyl-1D-myo-inositol 3,5-bisphosphate + ADP(3-) [GO_REF:0000123]
   occurs in: cytosol [GO_REF:0000123]
   part of: phosphatidylinositol phosphate biosynthetic process [GO_REF:0000123]
   provides input for step 5 (FIG4 phosphatidylinositol-3,5-bisphosphate 5-phosphatase activity) [GO_REF:0000123]; step 4 (INP52 phosphatidylinositol-3,5-bisphosphate 5-phosphatase activity) [GO_REF:0000123]; step 3 (INP53 phosphatidylinositol-3,5-bisphosphate 5-phosphatase activity) [GO_REF:0000123]; step 2 (SAC1 phosphatidylinositol-3,5-bisphosphate 5-phosphatase activity) [GO_REF:0000123]
2. phosphatidylinositol-3,5-bisphosphate 5-phosphatase activity, enabled by SAC1 [GO_REF:0000123]
   1-phosphatidyl-1D-myo-inositol 3,5-bisphosphate + water => 1-phosphatidyl-1D-myo-inositol 3-phosphate + hydrogenphosphate [GO_REF:0000123]
   occurs in: cytosol [GO_REF:0000123]
   part of: phosphatidylinositol phosphate biosynthetic process [GO_REF:0000123]
   provides input for step 10 (INP52 phosphatidylinositol-3-phosphate phosphatase activity) [GO_REF:0000123]; step 11 (INP53 phosphatidylinositol-3-phosphate phosphatase activity) [GO_REF:0000123]; step 12 (SAC1 phosphatidylinositol-3-phosphate phosphatase activity) [GO_REF:0000123]; step 13 (YMR1 phosphatidylinositol-3-phosphate phosphatase activity) [GO_REF:0000123]
3. phosphatidylinositol-3,5-bisphosphate 5-phosphatase activity, enabled by INP53 [GO_REF:0000123]
   1-phosphatidyl-1D-myo-inositol 3,5-bisphosphate + water => 1-phosphatidyl-1D-myo-inositol 3-phosphate + hydrogenphosphate [GO_REF:0000123]
   occurs in: cytosol [GO_REF:0000123]
   part of: phosphatidylinositol phosphate biosynthetic process [GO_REF:0000123]
   provides input for step 10 (INP52 phosphatidylinositol-3-phosphate phosphatase activity) [GO_REF:0000123]; step 11 (INP53 phosphatidylinositol-3-phosphate phosphatase activity) [GO_REF:0000123]; step 12 (SAC1 phosphatidylinositol-3-phosphate phosphatase activity) [GO_REF:0000123]; step 13 (YMR1 phosphatidylinositol-3-phosphate phosphatase activity) [GO_REF:0000123]
4. phosphatidylinositol-3,5-bisphosphate 5-phosphatase activity, enabled by INP52 [GO_REF:0000123]
   1-phosphatidyl-1D-myo-inositol 3,5-bisphosphate + water => 1-phosphatidyl-1D-myo-inositol 3-phosphate + hydrogenphosphate [GO_REF:0000123]
   occurs in: cytosol [GO_REF:0000123]
   part of: phosphatidylinositol phosphate biosynthetic process [GO_REF:0000123]
   provides input for step 10 (INP52 phosphatidylinositol-3-phosphate phosphatase activity) [GO_REF:0000123]; step 11 (INP53 phosphatidylinositol-3-phosphate phosphatase activity) [GO_REF:0000123]; step 12 (SAC1 phosphatidylinositol-3-phosphate phosphatase activity) [GO_REF:0000123]; step 13 (YMR1 phosphatidylinositol-3-phosphate phosphatase activity) [GO_REF:0000123]
5. phosphatidylinositol-3,5-bisphosphate 5-phosphatase activity, enabled by FIG4 [GO_REF:0000123]
   water + 1-phosphatidyl-1D-myo-inositol 3,5-bisphosphate => 1-phosphatidyl-1D-myo-inositol 3-phosphate + hydrogenphosphate [GO_REF:0000123]
   occurs in: cytosol [GO_REF:0000123]
   part of: phosphatidylinositol phosphate biosynthetic process [GO_REF:0000123]
   provides input for step 10 (INP52 phosphatidylinositol-3-phosphate phosphatase activity) [GO_REF:0000123]; step 11 (INP53 phosphatidylinositol-3-phosphate phosphatase activity) [GO_REF:0000123]; step 12 (SAC1 phosphatidylinositol-3-phosphate phosphatase activity) [GO_REF:0000123]; step 13 (YMR1 phosphatidylinositol-3-phosphate phosphatase activity) [GO_REF:0000123]
6. phosphatidylinositol-4,5-bisphosphate 5-phosphatase activity, enabled by INP51 [GO_REF:0000123]
   water + 1-phosphatidyl-1D-myo-inositol 4,5-bisphosphate => 1-phosphatidyl-1D-myo-inositol 4-phosphate + hydrogenphosphate [GO_REF:0000123]
   occurs in: cytosol [GO_REF:0000123]
   part of: phosphatidylinositol phosphate biosynthetic process [GO_REF:0000123]
   provides input for step 17 (INP52 activity) [GO_REF:0000123]; step 19 (INP53 activity) [GO_REF:0000123]; step 21 (SAC1 activity) [GO_REF:0000123]
7. phosphatidylinositol-4,5-bisphosphate 5-phosphatase activity, enabled by INP52 [GO_REF:0000123]
   1-phosphatidyl-1D-myo-inositol 4,5-bisphosphate + water => hydrogenphosphate + 1-phosphatidyl-1D-myo-inositol 4-phosphate [GO_REF:0000123]
   occurs in: cytosol [GO_REF:0000123]
   part of: phosphatidylinositol phosphate biosynthetic process [GO_REF:0000123]
   provides input for step 17 (INP52 activity) [GO_REF:0000123]; step 19 (INP53 activity) [GO_REF:0000123]; step 21 (SAC1 activity) [GO_REF:0000123]
8. phosphatidylinositol-4,5-bisphosphate 5-phosphatase activity, enabled by INP53 [GO_REF:0000123]
   1-phosphatidyl-1D-myo-inositol 4,5-bisphosphate + water => hydrogenphosphate + 1-phosphatidyl-1D-myo-inositol 4-phosphate [GO_REF:0000123]
   occurs in: cytosol [GO_REF:0000123]
   part of: phosphatidylinositol phosphate biosynthetic process [GO_REF:0000123]
   provides input for step 17 (INP52 activity) [GO_REF:0000123]; step 19 (INP53 activity) [GO_REF:0000123]; step 21 (SAC1 activity) [GO_REF:0000123]
9. phosphatidylinositol-4,5-bisphosphate 5-phosphatase activity, enabled by INP54 [GO_REF:0000123]
   1-phosphatidyl-1D-myo-inositol 4,5-bisphosphate + water => hydrogenphosphate + 1-phosphatidyl-1D-myo-inositol 4-phosphate [GO_REF:0000123]
   occurs in: cytosol [GO_REF:0000123]
   part of: phosphatidylinositol phosphate biosynthetic process [GO_REF:0000123]
   provides input for step 17 (INP52 activity) [GO_REF:0000123]; step 19 (INP53 activity) [GO_REF:0000123]; step 21 (SAC1 activity) [GO_REF:0000123]
10. phosphatidylinositol-3-phosphate phosphatase activity, enabled by INP52 [GO_REF:0000123]
   water + 1-phosphatidyl-1D-myo-inositol 3-phosphate => hydrogenphosphate + 1-phosphatidyl-1D-myo-inositol(1-) [GO_REF:0000123]
   occurs in: cytosol [GO_REF:0000123]
   part of: phosphatidylinositol phosphate biosynthetic process [GO_REF:0000123]
   provides input for step 14 (VPS34 1-phosphatidylinositol-3-kinase activity) [GO_REF:0000123]
11. phosphatidylinositol-3-phosphate phosphatase activity, enabled by INP53 [GO_REF:0000123]
   1-phosphatidyl-1D-myo-inositol 3-phosphate + water => 1-phosphatidyl-1D-myo-inositol(1-) + hydrogenphosphate [GO_REF:0000123]
   occurs in: cytosol [GO_REF:0000123]
   part of: phosphatidylinositol phosphate biosynthetic process [GO_REF:0000123]
   provides input for step 14 (VPS34 1-phosphatidylinositol-3-kinase activity) [GO_REF:0000123]
12. phosphatidylinositol-3-phosphate phosphatase activity, enabled by SAC1 [GO_REF:0000123]
   1-phosphatidyl-1D-myo-inositol 3-phosphate + water => 1-phosphatidyl-1D-myo-inositol(1-) + hydrogenphosphate [GO_REF:0000123]
   occurs in: cytosol [GO_REF:0000123]
   part of: phosphatidylinositol phosphate biosynthetic process [GO_REF:0000123]
   provides input for step 14 (VPS34 1-phosphatidylinositol-3-kinase activity) [GO_REF:0000123]
13. phosphatidylinositol-3-phosphate phosphatase activity, enabled by YMR1 [GO_REF:0000123]
   1-phosphatidyl-1D-myo-inositol 3-phosphate + water => 1-phosphatidyl-1D-myo-inositol(1-) + hydrogenphosphate [GO_REF:0000123]
   occurs in: cytosol [GO_REF:0000123]
   part of: phosphatidylinositol phosphate biosynthetic process [GO_REF:0000123]
   provides input for step 14 (VPS34 1-phosphatidylinositol-3-kinase activity) [GO_REF:0000123]
14. 1-phosphatidylinositol-3-kinase activity, enabled by VPS34 [GO_REF:0000123]
   ATP(4-) + 1-phosphatidyl-1D-myo-inositol(1-) => hydron + 1-phosphatidyl-1D-myo-inositol 3-phosphate + ADP(3-) [GO_REF:0000123]
   occurs in: cytosol [GO_REF:0000123]
   part of: phosphatidylinositol phosphate biosynthetic process [GO_REF:0000123]
   provides input for step 1 (FAB1 1-phosphatidylinositol-3-phosphate 5-kinase activity) [GO_REF:0000123]; step 10 (INP52 phosphatidylinositol-3-phosphate phosphatase activity) [GO_REF:0000123]; step 11 (INP53 phosphatidylinositol-3-phosphate phosphatase activity) [GO_REF:0000123]; step 12 (SAC1 phosphatidylinositol-3-phosphate phosphatase activity) [GO_REF:0000123]; step 13 (YMR1 phosphatidylinositol-3-phosphate phosphatase activity) [GO_REF:0000123]
15. 1-phosphatidylinositol 4-kinase activity, enabled by LSB6 [GO_REF:0000123]
   ATP(4-) + 1-phosphatidyl-1D-myo-inositol(1-) => hydron + 1-phosphatidyl-1D-myo-inositol 4-phosphate + ADP(3-) [GO_REF:0000123]
   occurs in: cytosol [GO_REF:0000123]
   part of: phosphatidylinositol phosphate biosynthetic process [GO_REF:0000123]
   provides input for step 16 (MSS4 1-phosphatidylinositol-4-phosphate 5-kinase activity) [GO_REF:0000123]; step 17 (INP52 activity) [GO_REF:0000123]; step 19 (INP53 activity) [GO_REF:0000123]; step 21 (SAC1 activity) [GO_REF:0000123]
16. 1-phosphatidylinositol-4-phosphate 5-kinase activity, enabled by MSS4 [GO_REF:0000123]
   1-phosphatidyl-1D-myo-inositol 4-phosphate + ATP(4-) => hydron + 1-phosphatidyl-1D-myo-inositol 4,5-bisphosphate + ADP(3-) [GO_REF:0000123]
   occurs in: cytosol [GO_REF:0000123]
   part of: phosphatidylinositol phosphate biosynthetic process [GO_REF:0000123]
   provides input for step 6 (INP51 phosphatidylinositol-4,5-bisphosphate 5-phosphatase activity) [GO_REF:0000123]; step 7 (INP52 phosphatidylinositol-4,5-bisphosphate 5-phosphatase activity) [GO_REF:0000123]; step 8 (INP53 phosphatidylinositol-4,5-bisphosphate 5-phosphatase activity) [GO_REF:0000123]; step 9 (INP54 phosphatidylinositol-4,5-bisphosphate 5-phosphatase activity)
17. activity of INP52 [GO_REF:0000123]
   water + 1-phosphatidyl-1D-myo-inositol 4-phosphate => hydrogenphosphate + 1-phosphatidyl-1D-myo-inositol(1-) [GO_REF:0000123]
   occurs in: cytosol [GO_REF:0000123]
   part of: phosphatidylinositol phosphate biosynthetic process [GO_REF:0000123]
   provides input for step 14 (VPS34 1-phosphatidylinositol-3-kinase activity) [GO_REF:0000123]; step 15 (LSB6 1-phosphatidylinositol 4-kinase activity) [GO_REF:0000123]; step 18 (PIK1 1-phosphatidylinositol 4-kinase activity) [GO_REF:0000123]; step 20 (STT4 1-phosphatidylinositol 4-kinase activity) [GO_REF:0000123]
18. 1-phosphatidylinositol 4-kinase activity, enabled by PIK1 [GO_REF:0000123]
   1-phosphatidyl-1D-myo-inositol(1-) + ATP(4-) => 1-phosphatidyl-1D-myo-inositol 4-phosphate + hydron + ADP(3-) [GO_REF:0000123]
   occurs in: cytosol [GO_REF:0000123]
   part of: phosphatidylinositol phosphate biosynthetic process [GO_REF:0000123]
   provides input for step 16 (MSS4 1-phosphatidylinositol-4-phosphate 5-kinase activity); step 17 (INP52 activity) [GO_REF:0000123]; step 19 (INP53 activity) [GO_REF:0000123]; step 21 (SAC1 activity) [GO_REF:0000123]
19. activity of INP53 [GO_REF:0000123]
   1-phosphatidyl-1D-myo-inositol 4-phosphate + water => 1-phosphatidyl-1D-myo-inositol(1-) + hydrogenphosphate [GO_REF:0000123]
   occurs in: cytosol [GO_REF:0000123]
   part of: phosphatidylinositol phosphate biosynthetic process [GO_REF:0000123]
   provides input for step 14 (VPS34 1-phosphatidylinositol-3-kinase activity) [GO_REF:0000123]; step 15 (LSB6 1-phosphatidylinositol 4-kinase activity) [GO_REF:0000123]; step 18 (PIK1 1-phosphatidylinositol 4-kinase activity) [GO_REF:0000123]; step 20 (STT4 1-phosphatidylinositol 4-kinase activity) [GO_REF:0000123]
20. 1-phosphatidylinositol 4-kinase activity, enabled by STT4 [GO_REF:0000123]
   1-phosphatidyl-1D-myo-inositol(1-) + ATP(4-) => 1-phosphatidyl-1D-myo-inositol 4-phosphate + hydron + ADP(3-) [GO_REF:0000123]
   occurs in: cytosol [GO_REF:0000123]
   part of: phosphatidylinositol phosphate biosynthetic process [GO_REF:0000123]
   provides input for step 16 (MSS4 1-phosphatidylinositol-4-phosphate 5-kinase activity); step 17 (INP52 activity) [GO_REF:0000123]; step 19 (INP53 activity) [GO_REF:0000123]; step 21 (SAC1 activity) [GO_REF:0000123]
21. activity of SAC1 [GO_REF:0000123]
   1-phosphatidyl-1D-myo-inositol 4-phosphate + water => 1-phosphatidyl-1D-myo-inositol(1-) + hydrogenphosphate [GO_REF:0000123]
   occurs in: cytosol [GO_REF:0000123]
   part of: phosphatidylinositol phosphate biosynthetic process [GO_REF:0000123]
   provides input for step 14 (VPS34 1-phosphatidylinositol-3-kinase activity) [GO_REF:0000123]; step 15 (LSB6 1-phosphatidylinositol 4-kinase activity) [GO_REF:0000123]; step 18 (PIK1 1-phosphatidylinositol 4-kinase activity) [GO_REF:0000123]; step 20 (STT4 1-phosphatidylinositol 4-kinase activity) [GO_REF:0000123]